Organism: Homo sapiens
Source: DisGeNet, disease

Members (3):
- HRAS, KRAS, NRAS

Category: Linear Verrucous Epidermal Nevus